MNXR142824: Dolichol phosphate flippase (uterus)

Reaction: Dolichol phosphate, human uterine homolog (MNXM1107956) [side 1] = Dolichol phosphate, human uterine homolog (MNXM1107956) [side 2]
Mass and charge balanced. Transport between compartments.
Compounds:
- Dolichol phosphate, human uterine homolog (MNXM1107956; biggM:dolp_U), C25H43O4P, charge -2, SMILES CC(C)=CCC/C(C)=C/CC/C(C)=C/CC/C(C)=C\CCC(C)CCOP(=O)([O-])[O-]

The same reaction in each source database:
- BiGG DOLP_Uter (Dolichol phosphate flippase (uterus)): 0.1 Dolichol phosphate, human uterine homolog [cytosol] = 0.1 Dolichol phosphate, human uterine homolog [endoplasmic reticulum]
- VMH HMR_7257: dolichyl phosphate(2-) [endoplasmic reticulum] => dolichyl phosphate(2-) [cytosol]
